Organism: Escherichia coli K-12 MG1655
Source: EcoCyc 27.1

Steps:
1. H2O + a β-D-glucuronoside => D-glucopyranuronate + an alcohol (EC 3.2.1.31)
   enzyme: β-D-glucuronidase, encoded by uidA (b1617); Km a β-D-glucuronoside 52 µM, a β-D-glucuronoside 80 µM; kcat a β-D-glucuronoside 162 /s; evidence: experimental, PMID 4607717, 6276362, 3534890, 3105604, 11388802, 4970455, 21051639, 23690068, 24684619. Note: Initial purification and characterization was reported for the enzyme from an E. coli strain isolated from a patient with cystitis [PMID 13271452].  Many assays of an E. coli enzyme (e.g. [PMID 337970, 6711814, 22535688]) were performed with commercial preparations obtained from Sigma Chemical Co.  The reported Km was measured with the artificial substrate PNPG (para-nitrophenyl-β-D-glucuronide) [PMID 11388802].
2. D-glucopyranuronate <=> aldehydo-D-glucuronate (spontaneous)
3. aldehydo-D-glucuronate <=> D-fructuronate (EC 5.3.1.12)
   enzyme: D-glucuronate isomerase, encoded by uxaC (b3092); cofactors: Zn2+; inhibited by Zn2+, p-chloromercuribenzoate, o-phenanthroline, 2-mercaptoethanol, NaCN, Cu2+, EDTA, L-cysteine; Km aldehydo-D-glucuronate 290 µM; evidence: experimental, PMID 15358357, 4594308, 13794771. Note: The equilibrium of the reversible reaction depends on the buffer conditions; in phosphate buffer, it lies at about 45% fructuronate [PMID 13794771].

Genes (2): uidA, uxaC

The pathway described above is: β-D-glucuronide and D-glucuronate degradation

Identifier: PWY-7247
Synonyms: D-glucuronate catabolism; D-glucuronate degradation; glucuronic acid degradation; glucuronate degradation; β-D-glucuronide degradation
Pathway class: D-Glucuronate Degradation
Part of: superpathway of β-D-glucuronosides degradation
Linked pathways: D-fructuronate -> D-fructuronate degradation; D-glyceraldehyde 3-phosphate -> glycolysis I (from glucose 6-phosphate)
